Automatic matches of the figure's words to Homo sapiens gene names (unchecked): IGF1R, IRS1, MTOR

Caption: Rationale for dual treatment targeting the IGF-1R signaling pathway in RMS. Rapamycin inhibits mTOR signaling, preventing inhibitory feedback on IRS-1 which allows proliferative signals from IGF-1R to IRS-1, PI3K, and AKT. Dual treatment using rapamycin in combination with IGF-1R inhibition, such as monoclonal blocking antibodies, prevents signaling to these critical progrowth signaling nodes.
Paper: Receptor Tyrosine Kinases as Therapeutic Targets in Rhabdomyosarcoma. Lisa E. S. Crose, et al. Sarcoma. 2011;2011:756982. PMC3022188, Figure 1
Pathway figure: Rationale for dual treatment targeting the IGF-1R signaling pathway in RMS
